EC 1.14.18.8, 7alpha-hydroxycholest-4-en-3-one 12alpha-hydroxylase (SABIO-RK enzyme)
Other names: 7alpha-hydroxycholest-4-en-3-one,NADPH:oxygen oxidoreductase (12alpha-hydroxylating); 7alpha-hydroxy-4-cholesten-3-one 12alpha-monooxygenase; CYP12; sterol 12alpha-hydroxylase (ambiguous); HCO 12alpha-hydroxylase
Class: Oxidoreductases > Acting on paired donors with incorporation of molecular oxygen > With another compound as one donor, and incorporation of one atom of oxygen

Reactions measured:
- H+ + NADPH + O2 + 7alpha-Hydroxycholest-4-en-3-one <-> H2O + NADP+ + 7alpha,12alpha-Dihydroxycholest-4-en-3-one